A glycan

## Properties
* Mass: 678.6
* Composition: (D/LAra)5

This glycan is (D/LAra)5.
KEGG glycan G09761

## Cross-references
* CCSD
* GlyTouCan: G72275AA
* JCGGDB: JCGG-STR014936
